Organism: Homo sapiens
EC: 2.1.1.360
Location: Nucleus (Probable)
General function: Involved in DNA binding
Specific function: Histone methyltransferase. Methylates 'Lys-79' of histone H3. Nucleosomes are preferred as substrate compared to free histones. Binds to DNA.
Domains: DOT1 (PF08123)

Reactions:
S-Adenosylmethionine + L-lysine-[histone] = S-Adenosylhomocysteine + N(6)-methyl-L-lysine-[histone] (experimental data)
Protein lysine + S-Adenosylmethionine = Protein N6-methyl-L-lysine + S-Adenosylhomocysteine (experimental data; R03875)
S-Adenosylmethionine + Protein N6-methyl-L-lysine = S-Adenosylhomocysteine + Protein N6,N6-dimethyl-L-lysine (experimental data; R04866)
S-Adenosylmethionine + Protein N6,N6-dimethyl-L-lysine = S-Adenosylhomocysteine + Protein N6,N6,N6-trimethyl-L-lysine (experimental data; R04867)

Associated metabolites:
S-Adenosylmethionine; S-Adenosylhomocysteine; L-Lysine

Pathways:
Lysine degradation (map00310); Transcriptional misregulation in cancer (map05202)

Gene Ontology:
Biological process: regulation of JAK-STAT cascade; regulation of transcription regulatory region DNA binding
Cellular component: nucleus
Function: dna binding; nucleic acid binding; transferase activity; catalytic activity; binding; transferase activity, transferring one-carbon groups; protein-lysine n-methyltransferase activity; protein methyltransferase activity; histone-lysine n-methyltransferase activity; methyltransferase activity
Molecular function: histone-lysine N-methyltransferase activity; DNA binding

References:
PMID 18669648, PMID 19690332, PMID 18691976, PMID 17924679, PMID 19413330, PMID 11347906, PMID 18220336, PMID 15057824, PMID 12123582, PMID 12693554, PMID 15851025, PMID 12628190

Protein: Histone-lysine N-methyltransferase, H3 lysine-79 specific (gene DOT1L, UniProt Q8TEK3, HMDBP00402, locus 19p13.3); also called DOT1-like protein, H3-K79-HMTase, Histone H3-K79 methyltransferase, Lysine N-methyltransferase 4